One subsystem of iSFxv_1172, a genome-scale metabolic model of Shigella flexneri 2002017: 1 reaction.

reaction | equation | compartment | EC | gene rule | PMID
Urocanase | H2O + Urocanate -> 4-Imidazolone-5-propanoate | cytosol | 4.2.1.49 | - | - Closed in the default model.

Subsystem: Histidine metabolism